Regulator: DYRK1A (dual specificity tyrosine phosphorylation regulated kinase 1A)
Species: Homo sapiens
Database: CollecTRI2
Regulator class: transcription cofactor
Content: signed links from curated resources and from text mining of abstracts (ExTRI2); counts in brackets are statements of an increase or a decrease

Activated targets (40):
- ACE2 (angiotensin converting enzyme 2): ExTRI2; PMID 37310920
- AHCY (adenosylhomocysteinase): ExTRI2 (2 up, 0 down); PMID 19844572, 22700376
- AKT1 (AKT serine/threonine kinase 1): ExTRI2 (4 up, 0 down); PMID 22923366, 23429073
- APOA1 (apolipoprotein A1): ExTRI2 (3 up, 1 down); PMID 23920041, 23429073, 28649528
- APP (amyloid beta precursor protein): ExTRI2 (5 up, 0 down); PMID 20456003, 22269890, 25556849, 18005339, 31240602, 35803734
- BAX (BCL2 associated X, apoptosis regulator): ExTRI2; PMID 37469393
- EGFR (epidermal growth factor receptor): ExTRI2 (4 up, 1 down); PMID 23635774, 31454149, 37036562, 30910997, 32881074, 20804972
- EGR1 (early growth response 1): ExTRI2; PMID 37792788
- EPHB1 (EPH receptor B1): ExTRI2; PMID 15917294
- FBLN5 (fibulin 5): ExTRI2; PMID 28539593
- FGF2 (fibroblast growth factor 2): ExTRI2 (2 up, 0 down); PMID 34033760
- FN1 (fibronectin 1): ExTRI2 (2 up, 0 down); PMID 37415307
- FOXE1 (forkhead box E1): ExTRI2; PMID 25490145
- G6PC1 (glucose-6-phosphatase catalytic subunit 1): ExTRI2 (2 up, 0 down); PMID 12507516
- GLI1 (GLI family zinc finger 1): ExTRI2 (4 up, 0 down); PMID 16887337, 29071296, 26310823, 23324600, 18378682, 28735864
- GPX4 (glutathione peroxidase 4): ExTRI2; PMID 37702441
- GRIN1 (glutamate ionotropic receptor NMDA type subunit 1): ExTRI2; PMID 25368549
- HIF1A (hypoxia inducible factor 1 subunit alpha): ExTRI2 (4 up, 0 down); PMID 35244188, 36442757
- IL6 (interleukin 6): ExTRI2; PMID 38163507
- IRS1 (insulin receptor substrate 1): ExTRI2 (3 up, 0 down); PMID 31723029
- LCAT (lecithin-cholesterol acyltransferase): ExTRI2 (2 up, 2 down); PMID 23920041, 28649528
- LMNB1 (lamin B1): ExTRI2; PMID 37451904
- MAPK1 (mitogen-activated protein kinase 1): ExTRI2 (3 up, 0 down); PMID 22923366
- MET (MET proto-oncogene, receptor tyrosine kinase): ExTRI2; PMID 31838052, 30343272
- NKX2-1 (NK2 homeobox 1): ExTRI2; PMID 25490145
- NPY (neuropeptide Y): ExTRI2 (2 up, 0 down); PMID 22876196
- NQO1 (NAD(P)H quinone dehydrogenase 1): ExTRI2; PMID 22178546
- PLK2 (polo like kinase 2): ExTRI2; PMID 37387444
- PON1 (paraoxonase 1): ExTRI2 (2 up, 0 down); PMID 28649528, 23429073
- PSEN1 (presenilin 1): ExTRI2; PMID 20456003
- RAD54L2 (RAD54 like 2): ExTRI2; PMID 15199138
- RCAN1 (regulator of calcineurin 1): ExTRI2; PMID 21965663
- SLC7A11 (solute carrier family 7 member 11): ExTRI2; PMID 37702441
- SLTM (SAFB like transcription modulator): ExTRI2; PMID 31454149
- SNCA (synuclein alpha): ExTRI2 (2 up, 0 down); PMID 27567487, 27546826, 31572127, 22269890, 37469393, 16959772
- STAT3 (signal transducer and activator of transcription 3): ExTRI2 (2 up, 1 down); PMID 23920041, 33393494, 35655269, 31454149
- TNF (tumor necrosis factor): ExTRI2; PMID 38163507
- TNNT2 (troponin T2, cardiac type): ExTRI2 (2 up, 0 down); PMID 27049307, 35596909, 31201803
- TOMM70 (translocase of outer mitochondrial membrane 70): ExTRI2; PMID 34257281
- TUBB3 (tubulin beta 3 class III): ExTRI2; PMID 37646890

Repressed targets (38):
- GSK3B (glycogen synthase kinase 3 beta): ExTRI2 (1 up, 1 down); PMID 25477508, 37469393
- MAPT (microtubule associated protein tau): ExTRI2 (9 up, 4 down); PMID 23948904, 28377597, 18658135, 27567487, 21215488, 21470964, 24465139, 31572127 and 6 more
- MEF2D (myocyte enhancer factor 2D): ExTRI2; PMID 34109727
- TFRC (transferrin receptor): ExTRI2; PMID 37702441
- CHAT (choline O-acetyltransferase): ExTRI2; PMID 23124096
- CBS (cystathionine beta-synthase): ExTRI2; PMID 27896129
- MME (membrane metalloendopeptidase): ExTRI2 (0 up, 6 down); PMID 28250274, 28674290
- NFATC2 (nuclear factor of activated T cells 2): ExTRI2; PMID 28235034, 34309232
- MYC (MYC proto-oncogene, bHLH transcription factor): ExTRI2 (0 up, 2 down); PMID 24901999
- CRY2 (cryptochrome circadian regulator 2): ExTRI2; PMID 20123978
- RB1 (RB transcriptional corepressor 1): ExTRI2; PMID 34708541
- WNT11 (Wnt family member 11): ExTRI2; PMID 22389395
- CDK1 (cyclin dependent kinase 1): ExTRI2 (0 up, 3 down); PMID 33863878
- NTRK2 (neurotrophic receptor tyrosine kinase 2): ExTRI2; PMID 33840455
- CCNL2 (cyclin L2): ExTRI2 (0 up, 2 down); PMID 31852782, 14623875, 30581122
- PTPN11 (protein tyrosine phosphatase non-receptor type 11): ExTRI2; PMID 23920041
- CDK5 (cyclin dependent kinase 5): ExTRI2; PMID 33924599
- PDK4 (pyruvate dehydrogenase kinase 4): ExTRI2 (0 up, 2 down); PMID 35080746
- ANGPTL2 (angiopoietin like 2): ExTRI2; PMID 34801597
- CDKN1A (cyclin dependent kinase inhibitor 1A): ExTRI2 (3 up, 2 down); PMID 37301510, 20696760, 34708541
- SOX2 (SRY-box transcription factor 2): ExTRI2; PMID 33924599
- PPARG (peroxisome proliferator activated receptor gamma): ExTRI2 (0 up, 2 down); PMID 25477508, 37792788
- SERPINE1 (serpin family E member 1): ExTRI2; PMID 23825664
- NPPA (natriuretic peptide A): ExTRI2; PMID 19372220
- DYRK1B (dual specificity tyrosine phosphorylation regulated kinase 1B): ExTRI2 (0 up, 2 down); PMID 34708541, 31821176
- REST (RE1 silencing transcription factor): ExTRI2; PMID 19218269, 18771760
- DCTN6 (dynactin subunit 6): ExTRI2; PMID 34708541
- BCL2L1 (BCL2 like 1): ExTRI2 (0 up, 2 down); PMID 37864462
- CIC (capicua transcriptional repressor): ExTRI2 (0 up, 2 down); PMID 27601662
- SPRY2 (sprouty RTK signaling antagonist 2): ExTRI2 (0 up, 3 down); PMID 30503061, 18678649
- CASP9 (caspase 9): ExTRI2; PMID 19016842
- CTNNB1 (catenin beta 1): ExTRI2; PMID 31086297
- CCND1 (cyclin D1): ExTRI2 (2 up, 5 down); PMID 24806449, 37301510, 34708541, 24119401, 22293606, 37469393, 26137553
- CCND3 (cyclin D3): ExTRI2 (0 up, 2 down); PMID 26008897
- NFATC1 (nuclear factor of activated T cells 1): ExTRI2 (3 up, 3 down); PMID 28235034, 34309232, 21504804, 19801542, 24352425, 16554754, 21637297
- TYR (tyrosinase): ExTRI2 (1 up, 2 down); PMID 34030962
- BDNF (brain derived neurotrophic factor): ExTRI2 (1 up, 4 down); PMID 22669612, 31293498, 33840455
- ABLIM2 (actin binding LIM protein family member 2): ExTRI2; PMID 35925681

Targets with no sign in the literature, given a positive sign by the database's default rules (39):
- IFNGR1 (interferon gamma receptor 1): ExTRI2; PMID 36855151
- ANPEP (alanyl aminopeptidase, membrane): ExTRI2; PMID 38099687
- MAP1B (microtubule associated protein 1B): ExTRI2; PMID 19549690
- STXBP1 (syntaxin binding protein 1): ExTRI2; PMID 22765017
- MAP2 (microtubule associated protein 2): ExTRI2; PMID 22293606
- NFKBIB (NFKB inhibitor beta): ExTRI2; PMID 29850989
- SF3B1 (splicing factor 3b subunit 1): ExTRI2; PMID 16512921, 26192590
- MIR199B (microRNA 199b): ExTRI2; PMID 21102440
- DCAF7 (DDB1 and CUL4 associated factor 7): ExTRI2; PMID 30496304
- SYP (synaptophysin): ExTRI2; PMID 22293606
- ADNP (activity dependent neuroprotector homeobox): ExTRI2; PMID 35740400
- CARHSP1 (calcium regulated heat stable protein 1): ExTRI2; PMID 15910284
- ABLIM3 (actin binding LIM protein family member 3): ExTRI2; PMID 36778241, 37797581
- ACHE (acetylcholinesterase (Yt blood group)): ExTRI2; PMID 20600907
- LONP2 (lon peptidase 2, peroxisomal): ExTRI2; PMID 36855151
- GAP43 (growth associated protein 43): ExTRI2; PMID 22293606
- CDKL5 (cyclin dependent kinase like 5): ExTRI2; PMID 27840050
- PCNA (proliferating cell nuclear antigen): ExTRI2; PMID 14623875
- DNM1 (dynamin 1): ExTRI2; PMID 15287745
- UBE2C (ubiquitin conjugating enzyme E2 C): ExTRI2; PMID 22064854
- CNKSR1 (connector enhancer of kinase suppressor of Ras 1): ExTRI2; PMID 36855151
- IPO13 (importin 13): ExTRI2; PMID 36855151
- L1CAM (L1 cell adhesion molecule): ExTRI2; PMID 19218269
- DCX (doublecortin): ExTRI2; PMID 22359282
- AMPH (amphiphysin): ExTRI2; PMID 16733250
- PPM1B (protein phosphatase, Mg2+/Mn2+ dependent 1B): ExTRI2; PMID 33380426
- EIF2B5 (eukaryotic translation initiation factor 2B subunit epsilon): ExTRI2; PMID 11311121
- MSH6 (mutS homolog 6): ExTRI2; PMID 36927854
- COL1A1 (collagen type I alpha 1 chain): ExTRI2; PMID 35219102
- HIP1 (huntingtin interacting protein 1): ExTRI2; PMID 15906374
- USP14 (ubiquitin specific peptidase 14): ExTRI2; PMID 26523394
- FOXO1 (forkhead box O1): ExTRI2; PMID 33393494
- ID2 (inhibitor of DNA binding 2): ExTRI2; PMID 21504804
- CDH1 (cadherin 1): ExTRI2; PMID 36855151
- FOXO3 (forkhead box O3): ExTRI2; PMID 34508571
- DYRK3 (dual specificity tyrosine phosphorylation regulated kinase 3): ExTRI2; PMID 38139175
- DPP4 (dipeptidyl peptidase 4): ExTRI2; PMID 37310920
- KCNIP3 (potassium voltage-gated channel interacting protein 3): ExTRI2; PMID 21498570
- RNF169 (ring finger protein 169): ExTRI2; PMID 30979931
